Organism: Wolinella succinogenes (strain ATCC 29543 / DSM 1740 / CCUG 13145 / JCM 31913 / LMG 7466 / NCTC 11488 / FDC 602W) (Vibrio succinogenes)

Sub-pathway: N-acetyl-alpha-D-glucosamine 1-phosphate from alpha-D-glucosamine 6-phosphate (route II)
Step 2 of 2: Bifunctional protein GlmU, gene glmU (WS2089), UniProt Q7M7T9, EC 2.7.7.23, 2.3.1.157
  alpha-D-glucosamine 1-phosphate + acetyl-CoA = N-acetyl-alpha-D-glucosamine 1-phosphate + CoA + H(+) [RHEA:13725]
  N-acetyl-alpha-D-glucosamine 1-phosphate + UTP + H(+) = UDP-N-acetyl-alpha-D-glucosamine + diphosphate [RHEA:13509]
  Cofactors: Mg(2+)
  Location: Cytoplasm
  Function: Catalyzes the last two sequential reactions in the de novo biosynthetic pathway for UDP-N-acetylglucosamine (UDP-GlcNAc). The C-terminal domain catalyzes the transfer of acetyl group from acetyl coenzyme A to glucosamine-1-phosphate (GlcN-1-P) to produce N-acetylglucosamine-1-phosphate (GlcNAc-1-P), which is converted into UDP-GlcNAc by the transfer of uridine 5-monophosphate (from uridine 5-triphosphate), a reaction catalyzed by the N-terminal domain.
  Evidence for the pathway: by sequence model

Sub-pathway: UDP-N-acetyl-alpha-D-glucosamine from N-acetyl-alpha-D-glucosamine 1-phosphate
Step 1 of 1: Bifunctional protein GlmU, gene glmU (WS2089), UniProt Q7M7T9, EC 2.7.7.23, 2.3.1.157
  alpha-D-glucosamine 1-phosphate + acetyl-CoA = N-acetyl-alpha-D-glucosamine 1-phosphate + CoA + H(+) [RHEA:13725]
  N-acetyl-alpha-D-glucosamine 1-phosphate + UTP + H(+) = UDP-N-acetyl-alpha-D-glucosamine + diphosphate [RHEA:13509]
  Cofactors: Mg(2+)
  Location: Cytoplasm
  Evidence for the pathway: by sequence model

Pathway: UDP-N-acetyl-alpha-D-glucosamine biosynthesis (nucleotide-sugar biosynthesis) in Wolinella succinogenes (strain ATCC 29543 / DSM 1740 / CCUG 13145 / JCM 31913 / LMG 7466 / NCTC 11488 / FDC 602W) (Vibrio succinogenes).
